A lipid-related gene of Homo sapiens (LIPID MAPS Proteome Database).

Summary: This protein belongs to the aldehyde dehydrogenase family of proteins. It has a high activity for oxidation of gamma-aminobutyraldehyde and other amino aldehydes. The enzyme catalyzes the dehydrogenation of gamma-aminobutyraldehyde to gamma-aminobutyric acid (GABA). This isozyme is a tetramer of identical 54-kD subunits. [provided by RefSeq, Jul 2008]
Similarity: Belongs to the aldehyde dehydrogenase family.
KEGG pathways: Glycolysis / Gluconeogenesis
BioCyc pathways: L-carnitine biosynthesis
Reactome pathways: Carnitine synthesis
GO function: 4-trimethylammoniobutyraldehyde dehydrogenase activity (IEA); amine binding (IEA); aminobutyraldehyde dehydrogenase activity (IEA); NAD binding (IEA)
GO process: carnitine metabolic process (IEA); kidney development (IEA); liver development (IEA)
GO component: cytosol (IEA); mitochondrion (IEA)
Domains: Aldehyde dehydrogenase N-terminal domain; Aldehyde dehydrogenase domain; Aldehyde dehydrogenase, C-terminal; Aldehyde dehydrogenase, cysteine active site; Aldehyde dehydrogenase, glutamic acid active site; Aldehyde/histidinol dehydrogenase

The entry described above is ALDH9A1, aldehyde dehydrogenase 9 family, member A1 (Homo sapiens).